microRNA: hsa-miR-4504
Species: Homo sapiens
Database: miRTarBase
Content: experimentally tested microRNA to target interactions; genes are those of the organism named

Weak evidence from HITS-CLIP, PMID 19536157 (4):
TASOR2, TPCN2, RANBP2, INSIG1

Weak evidence from HITS-CLIP, PMID 23313552 (7):
- AGMAT (agmatinase (putative))
- BRWD1 (bromodomain and WD repeat domain containing 1)
- FOXRED2 (FAD dependent oxidoreductase domain containing 2)
- IRS2 (insulin receptor substrate 2)
- LAX1 (lymphocyte transmembrane adaptor 1)
- LPCAT1 (lysophosphatidylcholine acyltransferase 1)
- TBPL1 (TATA-box binding protein like 1)

Weak evidence from HITS-CLIP, PMID 23706177 (1):
- PSMD9 (proteasome 26S subunit, non-ATPase 9)

Weak evidence from HITS-CLIP, PMID 23824327 (14):
- KIT (KIT proto-oncogene, receptor tyrosine kinase)
- PTPRF (protein tyrosine phosphatase receptor type F)
- MYPN (myopalladin)
- ATG2A (autophagy related 2A)
- RABGAP1L (RAB GTPase activating protein 1 like)
- CACNA1B (calcium voltage-gated channel subunit alpha1 B)
- AP1S2 (adaptor related protein complex 1 subunit sigma 2)
- ELOF1 (elongation factor 1)
- CASS4 (Cas scaffold protein family member 4)
- KIAA0408 (KIAA0408)
- PRDM2 (PR/SET domain 2)
- SMNDC1 (survival motor neuron domain containing 1)
- IRX2 (iroquois homeobox 2)
- SLFN12L (schlafen family member 12 like)

Weak evidence from HITS-CLIP, PMID 24906430 (2):
- PPY (pancreatic polypeptide)
- GFRA1 (GDNF family receptor alpha 1)

Weak evidence from HITS-CLIP, PMID 27418678 (1):
- PNP (purine nucleoside phosphorylase)

Weak evidence from PAR-CLIP, PMID 20371350 (3):
RPS28 OPA3 RRAS2

Weak evidence from PAR-CLIP, PMID 21572407 (7):
ATXN1, CSDE1, FOXG1, MDM2, SUN2, UBE2A, ZNF75A

Weak evidence from PAR-CLIP, PMID 22012620 (2):
- RPL28 (ribosomal protein L28)
- ZNF398 (zinc finger protein 398)

Weak evidence from PAR-CLIP, PMID 22291592 (1):
- ZNF708 (zinc finger protein 708)

Weak evidence from PAR-CLIP, PMID 23446348 (5):
CDC5L, CERS2, CNTN4, WTAP, ZNF12

Weak evidence from PAR-CLIP, PMID 23592263 (14):
- AKAP11 (A-kinase anchoring protein 11)
- ANKRD33B (ankyrin repeat domain 33B)
- AREL1 (apoptosis resistant E3 ubiquitin protein ligase 1)
- BICRAL (BICRA like chromatin remodeling complex associated protein)
- COL4A1 (collagen type IV alpha 1 chain)
- DDX11 (DEAD/H-box helicase 11)
- DPM2 (dolichyl-phosphate mannosyltransferase subunit 2, regulatory)
- DYRK3 (dual specificity tyrosine phosphorylation regulated kinase 3)
- HIC2 (HIC ZBTB transcriptional repressor 2)
- LARP4B (La ribonucleoprotein 4B)
- OTUB1 (OTU deubiquitinase, ubiquitin aldehyde binding 1)
- PGAM4 (phosphoglycerate mutase family member 4)
- PURB (purine rich element binding protein B)
- ZFP36L1 (ZFP36 like 1 zinc finger CCCH-type)

Weak evidence from PAR-CLIP, PMID 24398324 (1):
RFWD3

Weak evidence from PAR-CLIP, PMID 26701625 (2):
PGAM1, FOXK1

Weak evidence from PAR-CLIP, PMID 27292025 (6):
- CDKN1A (cyclin dependent kinase inhibitor 1A)
- IRAK2 (interleukin 1 receptor associated kinase 2)
- MBD3 (methyl-CpG binding domain protein 3)
- SASH1 (SAM and SH3 domain containing 1)
- SOCS5 (suppressor of cytokine signaling 5)
- ZNF716 (zinc finger protein 716)
